MNXR122286: reaction in the MetaNetX namespace

Reaction: sulfur + trithionate = tetrathionate
Mass and charge balanced.
Compounds:
- sulfur (MNXM1107418; chebi:26833), S, charge 0, SMILES S
- trithionate (MNXM1871; chebi:15987), O6S3, charge -2, SMILES O=S(=O)([O-])SS(=O)(=O)[O-]
- tetrathionate (MNXM1781; chebi:15226), O6S4, charge -2, SMILES O=S(=O)([O-])SSS(=O)(=O)[O-]

The same reaction in each source database:
- MetaCyc RXN-8362: tetrathionate => sulfur(0) + trithionate
